RRM2B (Homo sapiens): relations recorded in PathBank
Pathway Commons derived these pairs by rule from the database's reactions. Any PMIDs belong to those reactions, and may not test the pair.

RRM2B catalyses a step that follows the step catalysed by GYS2; UGT2B11 [PMID 1352209, 2249376, 8301571, 12433823, 14570768, 14680362].
RRM2B is in a complex with RRM1 [PMID 14681455, 18997010, 24600515].